Complex: Thioredoxin reductase complex
Organism: Escherichia coli K-12
Complex Portal accession: CPX-2149
Also called: Thioredoxin reductase homodimer; TrxB complex; TrxR complex; TrxR dimer; thioredoxin-disulfide reductase; NADP-thioredoxin reductase; NADPH-thioredoxin reductase; NADPH2:oxidized thioredoxin oxidoreductase; thioredoxin:NADP+ oxidoreductase; thioredoxin reductase (NADPH)
Assembly: Homodimer

Catalyses the reversible reduction and reoxidation of NADP+ and thioredoxin to NADPH and thioredoxin disulfide. In this process, the dithiol-disulfide residues in the active site of TrxR and the flavin adenine dinucleotide (FAD) cofactor are also reduced and reoxidised. Reduced thioredoxin is a reductant for ribonucleotide reductase and an activator of T7 DNA polymerase.

Properties: During the redox process, the NADP and FAD domains of TrxR undergo a drastic rotation of 67 degrees allowing contact between the enzyme substrates and the cofactor.

Gene Ontology: thioredoxin-disulfide reductase complex (GO:1902515); thioredoxin-disulfide reductase activity (GO:0004791)

Components:
- FAD (CHEBI:16238), 2 copies
- trxB (Thioredoxin reductase, UniProt P0A9P4), 2 copies

EC: 1.8.1.9
Rhea reactions: RHEA:20345
PDB structures: 1TDF, 1tdf, 1cl0
Evidence: physical interaction evidence used in manual assertion (ECO:0000353)